Apicoplast-Localized Lysophosphatidic Acid Precursor Assembly Is Required for Bulk Phospholipid Synthesis in Toxoplasma gondii and Relies on an Algal/Plant-Like Glycerol 3-Phosphate Acyltransferase
Apicoplast-Localized Lysophosphatidic Acid Precursor Assembly Is Required for Bulk Phospholipid Synthesis in Toxoplasma gondii and Relies on an Algal/Plant-Like Glycerol 3-Phosphate Acyltransferase. Souad Amiar, et al. PLoS Pathog. 2016 Aug;12(8):e1005765. PMC4973916, F4

TgATS1-iKO parasites were grown in the presence of 12C-glucose or U-13C-glucose in the presence or absence of ATc. Glucose is metabolized via the parasite glycolytic pathway into dihydroxyacetone-phosphate (DHAP) and phosphoenolpyruvate (PEP). These precursors are imported into the apicoplast via the apicoplast phosphate transporter (APT). PEP can then be transformed into acetyl-CoA via the action of the apicoplast pyruvate kinase (PK) and the pyruvate dehydrogenase complex (PDH). Acetyl-CoA serves as a substrate for the FASII pathway to generate growing acyl chains on an acyl carrier protein (ACP) scaffold. Glycerol 3-phosphate (G3P) can be generated from imported DHAP by the apicoplast glycerol 3-phosphate dehydrogenase (Gpda), or potentially by an as yet unidentified cytosolic G3P dehydrogenase (G3PDH). Both labelled and/or unlabelled G3P and FA can be used as a substrate by the apicoplast TgATS1 (glycerol 3-phosphate acyltransferase) to form lysophosphatidic acid (LPA). These LPA species can potentially be exported from the apicoplast towards the ER to be assembled into phospholipids (PL) and/or have its FA elongated via the three ER elongases (ELO). In order to assess ER elongation, TgATS1-iKO parasites were grown in the presence or absence of ATc together with 12C-acetate or U-13C-acetate, which is metabolized to cytosolic acetyl-CoA by acetyl-CoA synthetase (ACS). Collectively, this strategy enabled the determination of (i) apicoplast FASII-generated FA products, (ii) products assembled via TgATS1, and (iii) PL species generated via the apicoplast. Total lipid extracts from TgATS1-iKO parasites grown in the described conditions were analyzed by two mass spectrometry techniques. GC-MS was used for the measurement of total FA profiles and LC-MS/MS was used to determine the relative amounts of 13C incorporation into individual PL molecular species. In the cartoon, unlabelled and labelled moieties are shown in black and red, respectively.
